Category: Membrane
Organism: Homo sapiens
Source: Membranome, membrane

Members (134):
- A6NDX4, APCDD1L, APRG1, ARIH2OS, ASPHD2, ASZ1, ATAD3C, BEAN1, C10orf105, C14orf132, C16orf54, C17orf78, C1GALT1C1L, C1orf159, C1orf162, C1orf185, C2CD2, C2orf74, C3orf18, C3orf80, C9orf57, CCDC107, CCDC127, CCDC144A, CCDC144CP, CCDC167, CCDC180, CCDC188, CDRT15L2, CNPPD1, COLCA1, CTAGE1, CTAGE15, CTAGE4, CTAGE6, CTAGE8, CTAGE9, CTXN2, CTXN3, DCAKD, DEXI, DHRS3, DPY19L2P1, EVA1B, FAM162B, FAM163A, FAM163B, FAM234B, FAM241A, FAM241B
- GAFA1, GLT6D1, GRAMD2B, GTSCR1, HRCT1, KHDC1, KIAA0040, KLHDC7A, LINC00052, LINC00301, LINC00596, LINC00862, LMTK2, LRCH1, LRRC24, LRRC3, LRRC3B, LRRC3C, MGAM2, MIR17HG, MYRFL, PIGH, Q8N9W7, Q9H354, RNF148, RNF217, RNF222, RNF223, RNF225, RPP38-DT, RPRM, RPRML, SHISAL2A, SHISAL2B, SLFN12L, SMCO2, SMIM12, SMIM13, SMIM15, SMIM17, SMIM18, SMIM19, SMIM2, SMIM21, SMIM29, SMIM34, SMIM40, SMIM5, SMIM8, SMLR1
- SPATA25, SPATA31A1, SPATA31A3, SPATA31A5, SPATA31A6, SPATA31A7, SPATA31C1, SPATA31C2, SPATA31D1, SPATA31D3, SPATA31D4, SPATA31E1, SPATA31F3, SPATA31J1, SPATA9, SPEM1, SPEM2, SSMEM1, TEX28, TEX38, TMCO5A, TMCO5B, TMEM105, TMEM191B, TMEM191C, TMEM207, TMEM52, TOR4A, TSNARE1, TTTY13, TYW1, TYW1B, WBP1, WBP1L